Organism: Staphylococcus aureus (strain MSSA476)

Sub-pathway: D-alanine from L-alanine
Step 1 of 1: Alanine racemase 1, gene alr1 (SAS1975), UniProt Q6G7N9, EC 5.1.1.1
  L-alanine = D-alanine [RHEA:20249]
  Cofactors: pyridoxal 5'-phosphate
  Function: Catalyzes the interconversion of L-alanine and D-alanine. May also act on other amino acids.
  Evidence for the pathway: by sequence model

Pathway: D-alanine biosynthesis (amino-acid biosynthesis) in Staphylococcus aureus (strain MSSA476).
